A drug group

Class:
* Neuropsychiatric agent
* DG01498  NMDA receptor antagonist

Name of this drug group: Acamprosate
KEGG drug group DG00996

Members:
* D07058  Acamprosate (INN)
* D02780  Acamprosate calcium (JAN/USAN)  <JP/US>

Comment:
* ATC code: N07BB03
